EC 2.4.1.194: 4-hydroxybenzoate 4-O-beta-D-glucosyltransferase

Reaction catalysed:
- 4-hydroxybenzoate + UDP-alpha-D-glucose = 4-(beta-D-glucosyloxy)benzoate + UDP + H(+)
Class: Transferases (EC 2.-.-.-) > Glycosyltransferases (EC 2.4.-.-) > Hexosyltransferases (EC 2.4.1.-)
Rhea reactions: 4-hydroxybenzoate + UDP-alpha-D-glucose = 4-(beta-D-glucosyloxy)benzoate + UDP + H(+) (RHEA:15153)

Swiss-Prot proteins (2 in 1 organisms):
- Punica granatum (Pomegranate): UGT84A23 (A0A193AUF6), UGT84A24 (A0A193AU77)
